# styelin
KEGG ortholog K29273
